MNXR177316: RXN-8788.c

Reaction: diphosphate (MNXM11) + geranylgeranyl-bacteriochlorophyll a (MNXM525852) = Bacteriochlorophyllide a (MNXM726543) + (2E,6E,10E)-geranylgeranyl diphosphate (MNXM728266)
Mass and charge balanced.
EC numbers: 2.5.1.133 (bacteriochlorophyll a synthase)

The same reaction in each source database:
- ModelSEED rxn25150 (RXN-8788.c): Geranylgeranyl diphosphate + Bacteriochlorophyllide a = PPi + H+ + geranylgeranyl-bacteriochlorophyll a
- ModelSEED rxn25151 (RXN-8788.e): Geranylgeranyl diphosphate + Bacteriochlorophyllide a = PPi + H+ + geranylgeranyl-bacteriochlorophyll a
